Automatic matches of the figure's words to Homo sapiens gene names (unchecked): SMAD7, SMAD2, SMAD3, SMAD4
Automatic matches of the figure's words to Mus musculus gene names (unchecked): Smad7, Smad2, Smad3, Smad4

Caption: TGFB signaling in the colonic mucosa. Following injury to the epithelial barrier, activity of matrix metallopeptidases (MMPs) is increased. TGFB is bound in a latent form in the extracellular matrix. MMPs degrade the collagen matrix, also releasing and activating TGFB (). The canonical TGFB pathway involves activation of membrane-bound TGFB receptors 1 and 2, which phosphorylates SMAD 2/3 and together with SMAD4 before translocating to the nucleus (). TGFB promotes recruitment and differentiation of fibroblasts into myofibroblasts, increasing production of collagen and TIMPs. Caveolin 1, a glycoprotein in the cell membrane, inhibits this signaling by internalizing the TGFB receptors (). TIMP, tissue inhibitor of metallopeptidase.
Paper: Fibrosis Mediators in the Colonic Mucosa of Acute and Healed Ulcerative Colitis. Mona Dixon Gundersen, et al. Clin Transl Gastroenterol. 2019 Oct;10(10):e00082. PMC6884345, F3
Pathway figure: TGFB signaling in the colonic mucosa
